Target family: SLC58 MagT-like magnesium transporter family
Class: transporter

Members:
- magnesium transporter 1: MAGT1 (magnesium transporter 1)
- tumor suppressor candidate 3: TUSC3 (tumor suppressor candidate 3)